Candidate Homo sapiens genes, from OCR of the figure and alias matching: LAT2, LAT, FYN, LYN, SYK, GRB2

Caption: Simplified schematic of the IgE receptor (FcεRI) signaling pathway. FcεRI engagement results in phosphorylation of receptor ITAMs by Lyn and Fyn, thus generating docking sites for theses proteins as well as for Syk. Binding to ITAMs results in the upregulation of Fyn, Lyn and Syk kinase activity and causes phosphorylation of downstream signaling molecules. As a consequence of these events multi-protein complexes containing various signaling molecules are formed that the induce activation of MAPK pathways and the generation of second messenger molecules, leading to the induction of cell activation. Sphks - sphingosine kinases.
Paper: Signaling Pathways Critical for AIlergic Airway Inflammation. John D. Colgan, et al. Curr Opin Allergy Clin Immunol. ;10(1):42-47. PMC2838378, F1
Pathway figure: Simplified schematic of the IgE receptor (FcERI) signaling pathway
